MNXR110767: linoleate:oxygen 9-oxidoreductase

Reaction: (9S)-hydroperoxy-(10E,12Z)-octadecadienoate = (9Z,12Z)-octadecadienoate + O2
Mass and charge balanced.
Compounds:
- (9S)-hydroperoxy-(10E,12Z)-octadecadienoate (MNXM1105885; chebi:60955), C18H31O4, charge -1, SMILES CCCCC/C=C\C=C\[C@H](CCCCCCCC(=O)[O-])OO
- (9Z,12Z)-octadecadienoate (MNXM1108069; chebi:30245), C18H31O2, charge -1, SMILES CCCCC/C=C\C/C=C\CCCCCCCC(=O)[O-]
- O2 (MNXM735438; chebi:15379), O2, charge 0, SMILES O=O
EC numbers: 1.13.11.58 (linoleate 9S-lipoxygenase)

The same reaction in each source database:
- KEGG R07057 (linoleate:oxygen 9-oxidoreductase): Linoleate + Oxygen <=> 9(S)-HPODE
- MetaCyc RXN-8495: linoleate + dioxygen => (9S)-HPODE
- Rhea 30291: (9Z,12Z)-octadecadienoate + O2 = (9S)-hydroperoxy-(10E,12Z)-octadecadienoate
- ModelSEED rxn04863 (linoleate:oxygen 9-oxidoreductase; 9-lipoxygenase; 9S-LOX; 9S-lipoxygenase; LOX1 (gene name); Linoleate:oxygen 9-oxidoreductase; R07057; linoleate 9-lipoxygenase; linoleate 9S-lipoxygenase; linoleate:oxygen 9S-oxidoreductase): O2 + Linoleate = 9(S)-HPOD
- ModelSEED rxn28400 (linoleate 9-lipoxygenase; 9-lipoxygenase; 9S-LOX; 9S-lipoxygenase; LOX1 (gene name); Linoleate:oxygen 9-oxidoreductase; RXN-8495.d; linoleate 9S-lipoxygenase; linoleate:oxygen 9-oxidoreductase; linoleate:oxygen 9S-oxidoreductase): O2 + Linoleate = 9(S)-HPOD
- VMH HMR_2437: O2 + linoleate => 9(S)-HPODE
